A human disease entry

[Genes]
* SDHD (succinate dehydrogenase complex subunit D)
* SDHB (succinate dehydrogenase complex iron sulfur subunit B)
* SDHC (succinate dehydrogenase complex subunit C)
* NF1 (neurofibromin 1)
* RET (ret proto-oncogene)
* VHL (von Hippel-Lindau tumor suppressor)
* TMEM127 (transmembrane protein 127)
* MAX (MYC associated factor X)
* KIF1B (kinesin family member 1B)
* EPAS1 (endothelial PAS domain protein 1)
* FH (fumarate hydratase)

[Pathways]
* MAPK signaling pathway (hsa04010)

[Networks]
* Epigenetic regulation by Polycomb complexes (nt06523)
* MAPK signaling (nt06526)

This disease is Malignant paraganglioma.
KEGG disease H01510
Also called: Pheochromocytoma
Category: Cancer

Paragangliomas (PGLs) are rare neuroendocrine tumors that arise in sympathetic and parasympathetic paraganglia and derive from neural crest cells. Malignancy is defined by presence of metastases, tumor spread in sites where chromaffin tissue is normally absent such as lymph nodes, liver, lungs, and bones. Malignant PGLs are extremely rare. The pathogenesis and progression of PGLs are very strongly influenced by genetics. A germline mutation in one of the susceptibility genes identified so far explains ~40% of all cases; the remaining 60% are thought to be sporadic cases. Sporadic as well as hereditary PGLs have been divided in two main clusters linked to two different signalling pathways: the first cluster contains all VHL-, SDHx-, and FH- mutated tumors and is associated to the activation of hypoxic pathway, while the second cluster contains all RET- , NF1-, MAX and TMEM127- mutated tumors and is associated to the activation of MAPK and mTOR (mammalian target of rapamycin) signaling pathways.

[Parent group]
* Paraganglioma

[Classification]
* Human diseases in ICD-11 classification > 02 Neoplasms > Malignant neoplasms, except primary neoplasms of lymphoid, haematopoietic, central nervous system or related tissues > Malignant neoplasms, stated or presumed to be primary, of specified sites, except of lymphoid, haematopoietic, central nervous system or related tissues > Malignant neoplasms of endocrine glands > 2D12  Malignant neoplasms of other endocrine glands or related structures
* Pathway-based classification of diseases > Signal transduction > nt06526  MAPK signaling
* Pathway-based classification of diseases > Cellular process > nt06523  Epigenetic regulation by Polycomb complexes

[Cross-references]
* ICD-11: 2D12
* MeSH: D010235
* OMIM: 171300

[References]
* Favier J et al. Paraganglioma and phaeochromocytoma: from genetics to personalized medicine. Nat Rev Endocrinol 11:101-11 (2015) doi:10.1038/nrendo.2014.188
* Baysal BE. Clinical and molecular progress in hereditary paraganglioma. J Med Genet 45:689-94 (2008) doi:10.1136/jmg.2008.058560
* Martin TP et al. The genetics of paragangliomas: a review. Clin Otolaryngol 32:7-11 (2007) doi:10.1111/j.1365-2273.2007.01378.x
* Baudin E et al. Therapy of endocrine disease: treatment of malignant pheochromocytoma and paraganglioma. Eur J Endocrinol 171:R111-22 (2014) PMID:24891137 [drug]
* Parenti G et al. Updated and new perspectives on diagnosis, prognosis, and therapy of malignant pheochromocytoma/paraganglioma. J Oncol 2012:872713 (2012) PMID:22851969 [description, gene, marker, drug, tumor type]
* Chrisoulidou A et al. The diagnosis and management of malignant phaeochromocytoma and paraganglioma. Endocr Relat Cancer 14:569-85 (2007) PMID:17914089 [gene, marker, drug]
* Pillai S et al. Updates on the genetics and the clinical impacts on phaeochromocytoma and paraganglioma in the new era. Crit Rev Oncol Hematol 100:190-208 (2016) doi:10.1016/j.critrevonc.2016.01.022
